Organism: Streptococcus pneumoniae (strain ATCC 700669 / Spain 23F-1)

Sub-pathway: L-seryl-tRNA(Sec) from L-serine and tRNA(Sec)
Step 1 of 1: Serine--tRNA ligase, gene serS (SPN23F03870), UniProt B8ZLH8, EC 6.1.1.11
  tRNA(Ser) + L-serine + ATP = L-seryl-tRNA(Ser) + AMP + diphosphate + H(+) [RHEA:12292]
  tRNA(Sec) + L-serine + ATP = L-seryl-tRNA(Sec) + AMP + diphosphate + H(+) [RHEA:42580]
  Location: Cytoplasm
  Function: Catalyzes the attachment of serine to tRNA(Ser). Is also able to aminoacylate tRNA(Sec) with serine, to form the misacylated tRNA L-seryl-tRNA(Sec), which will be further converted into selenocysteinyl-tRNA(Sec).
  Evidence for the pathway: by sequence model

Pathway: selenocysteinyl-tRNA(Sec) biosynthesis (aminoacyl-trna biosynthesis) in Streptococcus pneumoniae (strain ATCC 700669 / Spain 23F-1).
